# organic hydroperoxide resistance protein (ohr, PA2850)

Organism: Pseudomonas aeruginosa PAO1
Location: Cytoplasmic
General function: response to stimulus, response to oxidative stress

## Gene Ontology
Process: response to stimulus; response to oxidative stress